Organism: Homo sapiens

Regulation collected from pathway and interaction resources:
- AR (Androgen receptor) regulates transcription of [this gene product] [HTRIdb; PMID 20610535]

Intercellular roles and location: cell surface, ecm, extracellular, plasma membrane, secreted

Target: IGLJ1
Identifier: A0A0A0MT76
Protein name: Immunoglobulin lambda joining 1